Reaction: 2-oxoglutaramate + L-serine = L-glutamine + 3-hydroxypyruvate
Mass and charge balanced.

The same reaction in each source database:
- SABIO-RK: L-Glutamine + 3-Hydroxypyruvate = L-Serine + 2-Oxoglutaramate

Names: glutamine--pyruvate transaminase
EC numbers: 2.6.1.15 (glutamine--pyruvate transaminase)
Source identifiers: SABIO-RK 10383
MetaNetX MNXR129669
